Target: ENPP2
Organism: Homo sapiens
Identifier: Q13822
Protein name: Autotaxin

Regulation collected from pathway and interaction resources:
1. Signalling regulators without a cited paper, each activates ENPP2: VEGFA [Wang]
2. CTNNB1 (Catenin beta-1) induces transcription of ENPP2 [TFactS; PMID 15592430, 15642117]
3. NFATC2 (Nuclear factor of activated T-cells, cytoplasmic 2) induces transcription of ENPP2 [ExTRI, NTNU.Curated, TRRUST, DoRothEA confidence D; PMID 15897878, 22986745]
4. AR (Androgen receptor) regulates transcription of ENPP2 [HTRIdb; PMID 20610535]
5. FOSB+JUN complex induces transcription of ENPP2 [ExTRI, NTNU.Curated; PMID 22975311]
6. FOSB+JUNB complex induces transcription of ENPP2 [ExTRI, NTNU.Curated; PMID 22975311]
7. FOSB+JUND complex induces transcription of ENPP2 [ExTRI, NTNU.Curated; PMID 22975311]
8. FOSL1+JUN complex induces transcription of ENPP2 [ExTRI, NTNU.Curated; PMID 22975311]
9. FOSL1+JUNB complex induces transcription of ENPP2 [ExTRI, NTNU.Curated; PMID 22975311]
10. FOSL1+JUND complex induces transcription of ENPP2 [ExTRI, NTNU.Curated; PMID 22975311]
11. FOSL2+JUN complex induces transcription of ENPP2 [ExTRI, NTNU.Curated; PMID 22975311]
12. FOSL2+JUNB complex induces transcription of ENPP2 [ExTRI, NTNU.Curated; PMID 22975311]
13. FOSL2+JUND complex induces transcription of ENPP2 [ExTRI, NTNU.Curated; PMID 22975311]
14. FOS+JUN complex induces transcription of ENPP2 [ExTRI, NTNU.Curated; PMID 22975311]
15. FOS+JUNB complex induces transcription of ENPP2 [ExTRI, NTNU.Curated; PMID 22975311]
16. FOS+JUND complex induces transcription of ENPP2 [ExTRI, NTNU.Curated; PMID 22975311]
17. FOXP3 (Forkhead box protein P3) regulates transcription of ENPP2 [HTRIdb; PMID 20554955]
18. JUN complex induces transcription of ENPP2 [ExTRI, NTNU.Curated; PMID 22975311]
19. JUN (Transcription factor Jun) induces transcription of ENPP2 [ENCODE-distal, NTNU.Curated; PMID 22975311]
20. JUNB complex induces transcription of ENPP2 [ExTRI, NTNU.Curated; PMID 22975311]
21. JUNB+JUND complex induces transcription of ENPP2 [ExTRI, NTNU.Curated; PMID 22975311]
22. JUND complex induces transcription of ENPP2 [ExTRI, NTNU.Curated; PMID 22975311]
23. JUN+JUNB complex induces transcription of ENPP2 [ExTRI, NTNU.Curated; PMID 22975311]
24. JUN+JUND complex induces transcription of ENPP2 [ExTRI, NTNU.Curated; PMID 22975311]
25. MYCN (N-myc proto-oncogene protein) induces transcription of ENPP2 [ExTRI, NTNU.Curated; PMID 11346880]
26. NFAT5 (Nuclear factor of activated T-cells 5) induces transcription of ENPP2 [ExTRI, NTNU.Curated; PMID 15897878]
27. NFKB2 (Nuclear factor NF-kappa-B p100 subunit) induces transcription of ENPP2 [ExTRI, NTNU.Curated; PMID 22880094]
28. RELB (Transcription factor RelB) induces transcription of ENPP2 [ExTRI, NTNU.Curated; PMID 22880094]
29. STAT3 (Signal transducer and activator of transcription 3) induces transcription of ENPP2 [ExTRI, NTNU.Curated, ReMap, DoRothEA confidence D; PMID 22140473]
30. Transcription factors without a cited paper, each regulates transcription of ENPP2: POU2F1 [HOCOMOCO, RegNetwork, TRED, DoRothEA confidence C]

Intercellular roles and location: cell surface enzyme, extracellular, intracellular, secreted, transmembrane, transmembrane predicted